MIBiG BGC0001986: purincyclamide

Organism: Streptomyces chrestomyceticus (NCBI taxon 68185)
Biosynthetic class: other
Locus: MN190176.1
Annotation: completeness unknown, quality questionable.

Compounds
purincyclamide

Genes, in cluster order
pcmC (QEI22733.1; 114 aa, + strand): cyclodipeptide oxidase
pcmB (QEI22734.1; 199 aa, + strand): cyclodipeptide oxidase. predicted role: biosynthetic, additional; domains PF00881
pcmD (QEI22735.1; 411 aa, + strand): P450. predicted role: biosynthetic, additional; domains p450
pcmA (QEI22736.1; 256 aa, + strand): cyclodipeptide synthase. predicted role: biosynthetic; domains cycdipepsynth, CDPS
pcmE (QEI22737.1; 234 aa, + strand): methyltransferase. predicted role: biosynthetic, additional

References: doi:10.1021/acs.orglett.9b02461